Data on one enzyme class from the literature (BRENDA) (part 5 of 5)
Reaction: ATP + RNAn = diphosphate + RNAn+1
Substrates and products in Bacillus subtilis: ATP + RNA -> diphosphate + RNA(A)n (primer required) [Sarkar 1997]; ATP + RNA -> diphosphate + RNA(A)n (enzyme also has cleavage activity) [Sarkar 1997]; ATP + RNA -> diphosphate + RNA(A)n (primer: poly(A)) [Sarkar 1997]; ATP + RNA -> diphosphate + RNA(A)n (primer: dephosphorylated poly(A), tRNA) [Sarkar 1997]
Metals and ions in Bacillus subtilis: Mg2+ (more active in presence of Mn2+ than Mg2+) [Sarkar 1997]; Mn2+ (more active in presence of Mn2+ than Mg2+) [Sarkar 1997]
Activators (+) in Bacillus subtilis: KCl (major poly(A) polymerase, optimal at 250 mM, minor poly(A) polymerase, optimal at 125 mM, inhibition of both above 250 mM) [Sarkar 1997]; spermidine (slight stimulation, 5 mM) [Sarkar 1997]
Inhibitors (-) in Bacillus subtilis: 1,10-phenanthroline (1 mM, 28% inhibition, major poly(A) polymerase, 50% inhibition, minor poly(A) polymerase) [Sarkar 1997]; cordycepin (not) [Sarkar 1997]; CTP [Sarkar 1997]; dATP (0.25 mM, 50% inhibition, major poly(A) polymerase, 15% inhibition, minor poly(A) polymerase) [Sarkar 1997]; GTP [Sarkar 1997]; KCl (stimulation at low concentrations, at 300 mM, 15% inhibition, major poly(A) polymerase, 52% inhibition, minor poly(A) polymerase) [Sarkar 1997]; not inhibitory: rifampicin, streptolydigin, phosphate at 0.5 mM, cordycepin at 0.1 mM [Sarkar 1997]; PO43- (not inhibitory) [Sarkar 1997]; rifampicin (not inhibitory) [Sarkar 1997]; UTP [Sarkar 1997]
KM in Bacillus subtilis: 0.143 mM for ATP (major poly(A) polymerase, 37°C, pH 8.0) [Sarkar 1997]; 0.4 mM for ATP (major poly(A) polymerase, 37°C, pH 8.0) [Sarkar 1997]
Localisation in Bacillus subtilis: soluble [Sarkar 1997]
Molecular weight in Bacillus subtilis: 37000 Da (gel filtration, minor poly(A) polymerase) [Sarkar 1997]; 86000 Da (gel filtration, major poly(A) polymerase) [Sarkar 1997]
Substrates and products in Xenopus laevis: ATP + RNA -> diphosphate + RNA(A)n [Gebauer 1995, Rouhana 2007]; ATP + RNAn -> diphosphate + RNAn+1 [Rouhana 2005]
Cofactors in Xenopus laevis: interaction with cytoplasmic polyadenylation factors, including CPSF and CPEB, and with target mRNAs [Rouhana 2005]
Activators (+) in Xenopus laevis: the enzyme is kept inactive in the G complex prior to the onset of meiotic maturation. Activation could involve the removal of inhibitory modifications of GLD2 [Rouhana 2005]
Inhibitors (-) in Xenopus laevis: cytoplasmic polyadenylation elements and PUF-binding elements are required for repression of GLD-2 mRNA [Rouhana 2007]
Localisation in Xenopus laevis: cytoplasm [Gebauer 1995, Rouhana 2005, Rouhana 2007]; nucleus [Rouhana 2005]
Source tissue in Xenopus laevis: oocyte [Gebauer 1995, Rouhana 2005, Rouhana 2007]; brain [Rouhana 2007]; cerebellum [Rouhana 2007]; cerebrum [Rouhana 2007]; medulla oblongata [Rouhana 2007]; spinal nerve [Rouhana 2007]
Cloning in Xenopus laevis: expression in Xenopus oocyte [Rouhana 2005]
Natural substrates and products in Artemia sp.: ATP + RNA -> ? (processing and activation of stored mRNAs after resumption of development) [Sastre 1981]
Substrates and products in Artemia sp.: ATP + RNA -> diphosphate + RNA(A)n (primer required; product: length of the poly(A) tail is dependent on incubation time and RNA primer concentration) [Sastre 1981]; ATP + RNA -> diphosphate + RNA(A)n (no specificity for the 3'-terminal nucleotides; product: length of the poly(A) tail is dependent on incubation time and RNA primer concentration) [Sastre 1981]; dATP + RNA -> diphosphate + ? (15% of the activity with ATP) [Sastre 1981]
Metals and ions in Artemia sp.: Mn2+ (required) [Sastre 1981]; Mn2+ (optimal concentration: 2-4 mM) [Sastre 1981]
Inhibitors (-) in Artemia sp.: ATP (above 0.5 mM) [Sastre 1981]; K+ (80 mM: 50% inhibition; KCl) [Sastre 1981]; NH4+ (50 mM: 50% inhibition; ammonium sulfate) [Sastre 1981]
KM in Artemia sp.: 0.04 mM for ATP (30°C, pH 8.5) [Sastre 1981]; 0.06 mM for dATP (30°C, pH 8.5) [Sastre 1981]
Source tissue in Artemia sp.: embryo (encysted, dormant) [Sastre 1981]
Molecular weight in Artemia sp.: 70000 Da (gel filtration) [Sastre 1981]
pH optimum in Artemia sp.: 8-8.5 [Sastre 1981]
pH range in Artemia sp.: 7-8.5 (pH 7: about 40% of maximum activity, pH 8-8.5: maximum activity) [Sastre 1981]
Thermal stability in Artemia sp.: 40 °C (5 min, stable) [Sastre 1981]; 45 °C (5 min, 50% loss of activity) [Sastre 1981]; 50 °C (5 min, complete inactivation) [Sastre 1981]
Substrates and products in Zea mays: ATP + nucleotide -> ? [Mans 1971]; ATP + RNA -> diphosphate + RNA(A)n (highly specific for ATP) [Mans 1971]; ATP + RNA -> diphosphate + RNA(A)n (primer: mixture of tRNA) [Mans 1971]; ATP + RNA -> diphosphate + RNA(A)n (primer required) [Mans 1971]; ATP + RNA -> diphosphate + RNA(A)n (catalyzes the synthesis of polyadenylate linked to the 3'-hydroxyl end of the terminal nucleoside of an RNA primer) [Mans 1971]; ATP + RNA -> diphosphate + RNA(A)n (primer: tRNA lacking terminal adenosine) [Mans 1971]; ATP + RNA -> diphosphate + RNA(A)n (ATP is utilized 2000-fold more than any other nucleoside triphosphate tested) [Mans 1971]; ATP + RNA -> diphosphate + RNA(A)n (primer: methionyl-tRNA) [Mans 1971]; ATP + RNA -> diphosphate + RNA(A)n [Das Gupta 1995]
Metals and ions in Zea mays: Mg2+ (ATP is utilized 150-fold more with Mn2+ than with Mg2+) [Mans 1971]; Mn2+ (ATP is utilized 150-fold more with Mn2+ than with Mg2+) [Mans 1971]; Mg2+ [Das Gupta 1995]
Inhibitors (-) in Zea mays: PO43- [Mans 1971]; SO42- [Mans 1971]
kcat in Zea mays: 3.33 s-1 for Nucleotide [Mans 1971]
Renaturation in Zea mays: chromatography on MonoQ results in three fractions with little activity, one of them containing a 43000 polypeptide, the others RNAs, mixtures of them result in substantial enzymic activity [Das Gupta 1995]
Substrates and products in Artemia salina: ATP + RNA -> diphosphate + RNA(A)n (highly specific for ATP) [Roggen 1985]; ATP + RNA -> diphosphate + RNA(A)n (primer required) [Roggen 1985]
Metals and ions in Artemia salina: Mn2+ (exclusively activated by Mn2+) [Roggen 1985]
Inhibitors (-) in Artemia salina: Ca2+ [Roggen 1985]; K+ [Roggen 1985]; Mg2+ [Roggen 1985]; Na+ [Roggen 1985]; NH4+ [Roggen 1985]; Zn2+ [Roggen 1985]
Specific activity in Artemia salina: 0.0939 µmol/min/mg (30°C, pH 8.4) [Roggen 1985]
Localisation in Artemia salina: cytoplasm [Roggen 1985]
Source tissue in Artemia salina: gastrula (cryptobiotic gastrula) [Roggen 1985]
Subunits in Artemia salina: x * 70000, SDS-PAGE [Roggen 1985]
Molecular weight in Artemia salina: 70000 Da (x * 70000, SDS-PAGE) [Roggen 1985]
pH optimum in Artemia salina: 8 [Roggen 1985]
Storage in Artemia salina: -70°C, stable for at least 2 months [Roggen 1985]
Substrates and products in Drosophila melanogaster: ATP + RNA -> diphosphate + RNA(A)n [Benoit 2008, Kwak 2008]
Function in Drosophila melanogaster: physiological function (knockdown of GLD2 transcripts causes male sterility, as GLD2-deficient males do not produce mature sperm. Spermatogenesis up to and including meiosis appears normal in the absence of GLD2, but post-meiotic spermatid development rapidly becomes abnormal. Nuclear bundling and F-actin assembly are defective in GLD2 knockdown testes and nuclei fail to undergo chromatin reorganization in elongated spermatids. GLD2 also affects the incorporation of protamines and the stability of dynamin and transition protein transcripts) [Sartain 2011]
Localisation in Drosophila melanogaster: cytoplasm [Benoit 2008, Kwak 2008]; nucleus [Kwak 2008]
Source tissue in Drosophila melanogaster: oocyte [Benoit 2008, Kwak 2008]; ovary [Benoit 2008]; brain [Kwak 2008]; testis (expression in testis, localizes to elongating spermatogenic cysts) [Sartain 2011]
Molecular weight in Drosophila melanogaster: 180000 Da (corresponds to the PAP protein encoded by gene CG15737, SDS-PAGE) [Benoit 2008]
Cloning in Drosophila melanogaster: expressed in Xenopus laevis oocytes [Benoit 2008, Kwak 2008]
Natural substrates and products in Caenorhabditis elegans: enzyme isoform GLD-2 enhances entry into the meiotic cell cycle at least in part by activating oisoform GLD-1 expression [Suh 2006]
Substrates and products in Caenorhabditis elegans: mRNA of isoform gld-1 + ATP -> polyadenylated mRNA of isoform gld-1 + diphosphate (reaction catalyzed by enzyme isoform GLD-2) [Suh 2006]; ATP + RNA primer -> diphosphate + RNA primer-A (isoform GLD-2 shows specificity in vitro for single-stranded RNAs with at least one adenosine at the 3'-end) [Nakel 2015]
Function in Caenorhabditis elegans: physiological function (removal of either isoform GLD-2 or RNA-binding protein RNP-8 results in shortened poly(A) tails and lowers abundance of four target-mRNAs, i.e. oma-2, egg-1, pup-2, andtra-2. GLD-2 depletion also lowers the abundance of most GLD-2/RNP-8 putative target-mRNAs when assayed on microarrays. The GLD-2/RNP-8 complex is a broad-spectrum regulator of the oogenesis program that acts within an RNA regulatory network to specify and produce fully functional oocytes) [Kim 2010]
Localisation in Caenorhabditis elegans: cytoplasm [Kwak 2004]
Subunits in Caenorhabditis elegans: heterodimer (a distinct RNA-binding protein, GLD-3, binds to GLD-2 and stimulates its polyadenylation activity in vitro) [Kwak 2004]
Crystal structure in Caenorhabditis elegans: germ-line development defective GLD-2GLD-3 complex up-regulates the expression of genes required for meiotic progression. The structure of a minimal polyadenylation complex that includes the conserved nucleotidyl-transferase core of GLD-2 and the N-terminal domain of GLD-3, to 2.3 A resolution, shows that the N-terminal domain of GLD-3 does not fold into the predicted multi-K homology domain but wraps around the catalytic domain of GLD-2. GLD-3 activates GLD-2 both indirectly by stabilizing the enzyme and directly by contributing positively charged residues near the RNA-binding cleft. Due to distinct structural features, GLD-2 displays unusual specificity in vitro for single-stranded RNAs with at least one adenosine at the 3'-end [Nakel 2015]; core complex of isoform GLD-2 and RRM RNA binding domain protein RNP-8, to 2.5 A resolution. RNP-8 embraces the poly(A)-polymerase, docking onto several conserved hydrophobic hotspots present on the GLD-2 surface. RNP-8 stabilizes GLD-2 and indirectly stimulates polyadenylation. RNP-8 differs in amino-acid sequence and structure from GLD-2 binding partner GLD-3 but binds the same surfaces of GLD-2 by forming alternative interactions [Nakel 2016]
Substrates and products in Vigna radiata: ATP + RNA -> diphosphate + RNA(A)n (primer required) [Saluja 1989]
Metals and ions in Vigna radiata: Mn2+ (required) [Saluja 1989]; Mn2+ (optimal concentration: 2 mM) [Saluja 1989]
Activators (+) in Vigna radiata: dithiothreitol (required) [Saluja 1989]
KM in Vigna radiata: 0.047 mM for ATP (pH 8.0, 37°C) [Saluja 1989]
Source tissue in Vigna radiata: hypocotyl [Saluja 1989]
Subunits in Vigna radiata: tetramer (4 * 30000, SDS-PAGE) [Saluja 1989]
Molecular weight in Vigna radiata: 30000 Da (4 * 30000, SDS-PAGE) [Saluja 1989]; 120000 Da (gel filtration) [Saluja 1989]
pH optimum in Vigna radiata: 8 [Saluja 1989]
pH range in Vigna radiata: 7-9 (about 65% of maximum activity at pH 7.0 and pH 9.0) [Saluja 1989]
Storage in Vigna radiata: -70°C, stable for several weeks [Saluja 1989]
Natural substrates and products in Xenopus tropicalis: ATP + RNAn -> diphosphate + RNAn+1 [Hu 2020]
Substrates and products in Xenopus tropicalis: ATP + RNA (A)15 -> diphosphate + RNA(A)16 [Hu 2020]
Metals and ions in Xenopus tropicalis: Mg2+ (4 mM used in assay conditions. When Mg2+ is replaced by Mn2+, the protein becomes more potent in catalyzing polyadenylation) [Hu 2020]; Mn2+ (4 mM used in assay conditions) [Hu 2020]
Localisation in Xenopus tropicalis: cytoplasm [Hu 2020]; nucleus [Hu 2020]
Crystal structure in Xenopus tropicalis: hanging drop vapor diffusion method, using 2% (w/v) tacsimate pH 5.0, 0.15 M sodium citrate tribasic dehydrate pH 5.6 and 10% (w/v) PEG 3350 at 10°C [Hu 2020]
Cloning in Xenopus tropicalis: expressed in Escherichia coli Rosetta (DE3) cells [Hu 2020]
Purification in Xenopus tropicalis: Ni-NTA column chromatography and Superdex 200 gel filtration [Hu 2020]
Substrates and products in Gallus gallus: ATP + RNA primer -> diphosphate + RNA primer-A [Lapkouski 2015]; CTP + RNA primer -> diphosphate + RNA primer-C (enzyme can use UTP, CTP and GTP as co-substrates in vitro; product: enzyme can use UTP, CTP and GTP as co-substrates in vitro) [Lapkouski 2015]; GTP + RNA primer -> diphosphate + RNA primer-G (product: enzyme can use UTP, CTP and GTP as co-substrates in vitro) [Lapkouski 2015]; UTP + RNA primer -> diphosphate + RNA primer-U (product: enzyme can use UTP, CTP and GTP as co-substrates in vitro) [Lapkouski 2015]
Localisation in Gallus gallus: mitochondrion [Lapkouski 2015]
Variants in Gallus gallus: D237N (loss of activity. A heterodimer in which one monomer is active and the other is not retains activity) [Lapkouski 2015]; K112E (disruption of a a continuous positively charged surface formed upon dimerization, decrease in activity) [Lapkouski 2015]; K76E/K80E/K81E (disruption of a a continuous positively charged surface formed upon dimerization, decrease in activity) [Lapkouski 2015]; R272E (complete loss of activity) [Lapkouski 2015]
Crystal structure in Gallus gallus: mature enzyme, to 1.82 A resolution. Enzyme crystallizes as a dimer and consists of a N-terminal domain (NTD: 52-194 aa) and of palm (195-341 aa) and fingers (342-527 aa). The palm domain harbors the catalytic triad, residue D237, located at the base of sheet beta6, D239 on strand beta6 and D319, which belongs to beta10. Structures of mtPAP in complex with cosubstrates UTP, CTP and GTP indicate that initial nucleotide selection occurs in the absence of a template [Lapkouski 2015]
Reaction and mechanism in Candida albicans: ATP + RNAn = diphosphate + RNAn+3'-A (initial interaction between RNA and the enzyme is characterized by a high enthalpy of association. The minimal RNA binding site of the enzyme is eight nucleotides. Upon RNA binding, the enzyme undergoes structural modifications, although the interaction does not significantly modify the stability of the protein) [Bougie 2007]
Natural substrates and products in Candida albicans: ATP + RNA -> diphosphate + RNA(A)n [Bougie 2007]
Substrates and products in Candida albicans: dATP is not used efficiently by the PAP protein, neither CTP nor UTP is an effective substrate, GTP is used at 6.3% of the rate of ATP [Bougie 2007]
Temperature optimum in Candida albicans: 25-30 °C [Bougie 2007]
Thermal stability in Candida albicans: 50 °C (reactions incubated at 50°C result in a decrease of nearly 50% of incorporation) [Bougie 2007]
Stability in Candida albicans: the protein undergoes structural modifications upon RNA binding, although the interaction does not significantly modify the stability of the protein [Bougie 2007]
Cloning in Candida albicans: expressed in Escherichia coli BL21(DE3) cells [Bougie 2007]
Purification in Candida albicans: Ni-NTA agarose column chromatography and phosphocellulose column chromatography [Bougie 2007]
Substrates and products in Tetrahymena pyriformis: ATP + RNA -> diphosphate + RNA(A)n (primer required) [Ueyama 1979]
Metals and ions in Tetrahymena pyriformis: Mn2+ (required) [Ueyama 1979]; Mn2+ (Mg2+ can partially replace Mn2+ in the reaction with polymerase II) [Ueyama 1979]
Inhibitors (-) in Tetrahymena pyriformis: not inhibitory: alpha-amanitin [Ueyama 1979]; NH4+ (0.1 M polymerase Ia and Ib completely inhibited, polymerase II: 68% inhibition; ammonium sulfate) [Ueyama 1979]
Localisation in Tetrahymena pyriformis: nucleus (polymerase II) [Ueyama 1979]
Molecular weight in Tetrahymena pyriformis: 43000 Da (polymerase Ia and Ib, gel filtration) [Ueyama 1979]; 95000 Da (polymerase II, gel filtration) [Ueyama 1979]
Purification in Tetrahymena pyriformis: 3 forms: Ia, Ib, II [Ueyama 1979]
Substrates and products in Vigna unguiculata: ATP + RNA -> diphosphate + RNA(A)n (highly specific for ATP) [Tarui 1988]; ATP + RNA -> diphosphate + RNA(A)n (primer: dinucleoside phosphates having 3'-OH) [Tarui 1988]; ATP + RNA -> diphosphate + RNA(A)n (primer required) [Tarui 1988]; ATP + RNA -> diphosphate + RNA(A)n (primer: poly(A)) [Tarui 1988]
Metals and ions in Vigna unguiculata: Mn2+ (required) [Tarui 1988]
Source tissue in Vigna unguiculata: seed [Tarui 1988]
Subunits in Vigna unguiculata: x * 63000, SDS-PAGE [Tarui 1988]
Molecular weight in Vigna unguiculata: 63000 Da (x * 63000, SDS-PAGE) [Tarui 1988]
Substrates and products in Triticum aestivum: ATP + RNA -> diphosphate + RNA(A)n (primer required) [Kapoor 1993]
KM in Triticum aestivum: 0.086 mM for ATP (pH 8.0, 37°C) [Kapoor 1993]
Source tissue in Triticum aestivum: seed (germinating embryo) [Kapoor 1993]
Post-translational modification in Triticum aestivum: glycoprotein [Kapoor 1993]
Subunits in Triticum aestivum: monomer (1 * 64000, SDS-PAGE) [Kapoor 1993]
Molecular weight in Triticum aestivum: 64000 Da (1 * 64000, SDS-PAGE) [Kapoor 1993]; 65000-70000 Da (gel filtration) [Kapoor 1993]
Substrates and products in Neurospora crassa: ATP + RNA -> diphosphate + RNA(A)n [Tanaka 2007]
Source tissue in Neurospora crassa: mycelium [Tanaka 2007]
Variants in Neurospora crassa: the un-17 mutant carries a temperature-sensitive mutation in the gene encoding PAP [Tanaka 2007]
Purification in Neurospora crassa: M2 affinity agarose column chromatography [Tanaka 2007]
Substrates and products in Aquifex aeolicus: in Aquifex aeolicus, 3'-terminal CCA (CCA-3' at positions 7476) of tRNA is synthesized by CC-adding and A-adding enzymes collaboratively. CC addition onto tRNA is catalyzed by poly A polymerase. After C74 addition in an enclosed active pocket and diphosphate release, the tRNA translocates and rotates relative to the enzyme, and C75 addition occurs in the same active pocket as C74 addition. At both the C74-adding and C75-adding stages, CTP is selected by Watson-Crick-like hydrogen bonds between the cytosine of CTP and conserved Asp and Arg residues in the pocket. After C74C75 addition and diosphate release, the tRNA translocates further and drops off the enzyme [Yamashita 2014]
Substrates and products in Caulobacter vibrioides: ATP + RNA -> diphosphate + RNA(A)n (primer required) [Cheung 1978]; ATP + RNA -> diphosphate + RNA(A)n (enzyme catalyzes both polyadenylic acid synthesis in absence of a template and DNA-dependent RNA synthesis) [Cheung 1978]
Metals and ions in Caulobacter vibrioides: Mg2+ (more active in presence of Mn2+ than Mg2+) [Cheung 1978]; Mn2+ (more active in presence of Mn2+ than Mg2+) [Cheung 1978]
Inhibitors (-) in Caulobacter vibrioides: rifampicin [Cheung 1978]
Substrates and products in Pisum sativum: ATP + RNA -> diphosphate + RNA(A)n [Das Gupta 1995]
Metals and ions in Pisum sativum: Mg2+ (more active in presence of Mg2+ than Mn2+) [Das Gupta 1995]
Inhibitors (-) in Pisum sativum: 3'-dATP [Das Gupta 1995]
KM in Pisum sativum: 0.039 mM for ATP (30°C, pH 8.0) [Das Gupta 1995]
Renaturation in Pisum sativum: chromatography on MonoQ results in three fractions with little activity, one of them containing a 43000 polypeptide, the others RNAs, mixtures of them result in substantial enzymic activity [Das Gupta 1995]
Function in Trypanosoma brucei brucei: physiological function (the trypanosome polyadenylation complex includes homologues to all four cleavage and polyadenylation specificity factor subunits, Fip1, CstF50/64, and Symplekin. Most of these factors are essential for growth and required for both in vivo polyadenylation and trans splicing) [Koch 2016]
Localisation in Trypanosoma brucei brucei: cytoplasm (gene product of Tb927.3.3160 localizes mainly in the cytoplasm and appears not to be functional in general 3' end processing of mRNA) [Koch 2016]; nucleus (gene product of Tb927.7.3780 is the major functional, nuclear-localized enzyme in trypanosomes) [Koch 2016]
Substrates and products in Amsacta moorei entomopoxvirus: ATP + RNA -> diphosphate + RNA(A)n [Becker 2008]
Subunits in Amsacta moorei entomopoxvirus: heterotrimer (the large PAP subunit AMV038 functions alone to produce short poly(A) tails, the small PAP-subunit AMV060 exhibits 2'-O-methyltransferase activity) [Becker 2008]
Function in Schizosaccharomyces pombe: physiological function (silencing of a few endogenous heterochromatic genes depends on isoform Cid14. The majority of these are subtelomeric genes) [Keller 2010]
Subunits in Schizosaccharomyces pombe: isoform Cid14 most stably interacts with the zinc-knuckle protein Air1 to form the Cid14-Air1 complex. Helicase Mtr4, Cid14, and Air1 form a TRAMP-like complex. Cid14 sediments with 60S ribosomal subunits and copurifies with 60S assembly factors.No physical link to chromatin has been identified [Keller 2010]
Substrates and products in Caulobacter vibrioides CB15: ATP + RNA -> diphosphate + RNA(A)n (primer required) [Cheung 1978]; ATP + RNA -> diphosphate + RNA(A)n (enzyme catalyzes both polyadenylic acid synthesis in absence of a template and DNA-dependent RNA synthesis) [Cheung 1978]
Substrates and products in Brassica juncea: ATP + RNA -> diphosphate + RNA(A)n [Das Gupta 1995]
Renaturation in Brassica juncea: chromatography on MonoQ results in three fractions with little activity, one of them containing a 43000 polypeptide, the others RNAs, mixtures of them result in substantial enzymic activity [Das Gupta 1995]
Substrates and products in Streptomyces coelicolor: ATP + RNA -> diphosphate + RNA(A)n [Bralley 2001]
Source tissue in Streptomyces coelicolor: mycelium [Bralley 2001]
Substrates and products in Saccharomyces cerevisiae BY4741: ATP + RNA -> diphosphate + RNA(A)n [Holbein 2008]

Enzyme: EC 2.7.7.19: polynucleotide adenylyltransferase.
Protein in Bacillus subtilis: two isoforms [Sarkar 1997]
Protein in Xenopus laevis: studied in [Gebauer 1995]; PAP activity is attributed to the proteins XIGLD-2A and XIGLD-2B [Rouhana 2005]; positive feedback circuit in which translation of isoform GLD-2 mRNA is stimulated by its polyadenylation, thereby reinforcing the switch to polyadenylate and activate batteries of mRNAs [Rouhana 2007]
Names used in Xenopus laevis: poly(A) polymerase [Rouhana 2005, Rouhana 2007]; GLD-2 [Rouhana 2007]; PAP [Rouhana 2007]
Protein in Artemia sp.: studied in [Sastre 1981]
Protein in Zea mays: studied in [Mans 1971, Das Gupta 1995]
Protein in Artemia salina: studied in [Roggen 1985]
Protein in Drosophila melanogaster: studied in [Benoit 2008, Kwak 2008]; Gld2 (Q9VD44) [Sartain 2011]
Names used in Drosophila melanogaster: GLD-2 [Benoit 2008]; PAP [Benoit 2008]; poly(A) polymerase [Benoit 2008, Kwak 2008]; Wisp [Benoit 2008]; GLD2 [Kwak 2008, Sartain 2011]
Protein in Caenorhabditis elegans: studied in [Kwak 2004]; isoform GLD-2 [Suh 2006]; gld-2 (O17087) [Kim 2010, Nakel 2015, Nakel 2016]
Names used in Caenorhabditis elegans: PAP [Kwak 2004]; poly(A) polymerase [Kwak 2004]; GLD-2 [Nakel 2015, Nakel 2016]
Protein in Vigna radiata: studied in [Saluja 1989]
Protein in Xenopus tropicalis: tent5b (F7E7M3) [Hu 2020]
Names used in Xenopus tropicalis: FAM46B [Hu 2020]; PAP [Hu 2020]; poly(A) polymerase [Hu 2020]
Protein in Gallus gallus: MTPAP (F1NBW0) [Lapkouski 2015]
Names used in Gallus gallus: MTPAP [Lapkouski 2015]
Protein in Candida albicans: studied in [Bougie 2007]
Names used in Candida albicans: PAP [Bougie 2007]; poly(A) polymerase [Bougie 2007]
Protein in Tetrahymena pyriformis: studied in [Ueyama 1979]
Protein in Vigna unguiculata: 2 forms of enzyme with some difference in primer preference [Tarui 1988]
Protein in Triticum aestivum: studied in [Kapoor 1993]
Protein in Neurospora crassa: studied in [Tanaka 2007]
Names used in Neurospora crassa: PAP [Tanaka 2007]; poly(A) polymerase [Tanaka 2007]
Protein in Aquifex aeolicus: aq_2158 (O67911) [Yamashita 2014]
Names used in Aquifex aeolicus: AAS [Yamashita 2014]; CC-adding enzyme [Yamashita 2014]; pcnB2 [Yamashita 2014]; pcnB2 aq_2158 [Yamashita 2014]; poly A polymerase [Yamashita 2014]
Protein in Caulobacter vibrioides: enzyme catalyzes both polyadenylic acid synthesis in absence of a template and DNA-dependent RNA synthesis [Cheung 1978]
Protein in Pisum sativum: studied in [Das Gupta 1995]
Protein in Trypanosoma brucei brucei: Tb07.28B13.30;Tb927.7.3780 (Q57WJ3), Tb03.27C5.810;Tb927.3.3160 (Q57ZJ6) [Koch 2016]
Names used in Trypanosoma brucei brucei: Tb927.3.3160 [Koch 2016]; Tb927.7.3780 [Koch 2016]
Protein in Amsacta moorei entomopoxvirus: studied in [Becker 2008]
Names used in Amsacta moorei entomopoxvirus: PAP [Becker 2008]; poly(A) polymerase [Becker 2008]
Protein in Schizosaccharomyces pombe: cid14 (Q9UTN3) [Keller 2010]
Names used in Schizosaccharomyces pombe: Cid14 [Keller 2010]
Protein in Caulobacter vibrioides CB15: enzyme catalyzes both polyadenylic acid synthesis in absence of a template and DNA-dependent RNA synthesis [Cheung 1978]
Protein in Brassica juncea: studied in [Das Gupta 1995]
Protein in Streptomyces coelicolor: studied in [Bralley 2001]
Protein in Saccharomyces cerevisiae BY4741: studied in [Holbein 2008]
Protein in Schizosaccharomyces pombe ATCC 24843: cid14 (Q9UTN3) [Keller 2010]
Protein in Trypanosoma brucei brucei 927 / 4 GUTat10.1 / TREU927: Tb07.28B13.30;Tb927.7.3780 (Q57WJ3), Tb03.27C5.810;Tb927.3.3160 (Q57ZJ6) [Koch 2016]

References:
[Mans 1971] Mans, K.J.; Walter, T.J. Transfer RNA-primed oligoadenylate synthesis in maize seedlings. II. Primer, substrate and metal specificities and size of product (1971), Biochim. Biophys. Acta, 247, 113-121.
[Tarui 1988] Tarui, Y.; Minamikawa, T. Purification and properties of poly(A) polymerase from Vigna unguiculata (1988), Plant Cell Physiol., 29, 835-842.
[Ueyama 1979] Ueyama, H. Characterization of polyriboadenylate polymerase from Tetrahymena pyriformis (1979), J. Biochem., 86, 1301-1311.
[Cheung 1978] Cheung, K.K.; Newton, A. Polyadenylic acid synthesis activity of purified DNA-dependent RNA polymerase from Caulobacter (1978), J. Biol. Chem., 253, 2254-2261.
[Roggen 1985] Roggen, E.; Slegers, H. Isolation and characterization of cytoplasmic poly(A) polymerase from cryptobiotic gastrulae of Artemia salina (1985), Eur. J. Biochem., 147, 225-232.
[Kapoor 1993] Kapoor, R.; Verma, N.; Saluja, D.; Lakhani, S.; Sachar, R.C. Purification and characterization of poly(A) polymerase from germinated wheat embryos: enzyme glycosylation (1993), Plant Sci., 89, 167-176.
[Saluja 1989] Saluja, D.; Mathur, M.; Sachar, R.C. Purification of poly(A) polymerase from mung bean hypocotyls: subunit structure, molecular properties and characterization of the reaction product (1989), Plant Sci., 60, 27-38.
[Sastre 1981] Sastre, L.; Sebastian, J. Purification and properties of a polyadenylate polymerase from Artemia dormant embryos (1981), Biochim. Biophys. Acta, 661, 54-62.
[Das Gupta 1995] Das Gupta, J.; Li, Q.; Thomson, A.B.; Hunt, A.G. Characterization of a novel plant poly(A) polymerase (1995), Plant Sci., 110, 215-226.
[Gebauer 1995] Gebauer, F.; Richter, J.D. Cloning and characterization of a Xenopus poly(A) polymerase (1995), Mol. Cell. Biol., 15, 1422-1430.
[Sarkar 1997] Sarkar, B.; Cao, G.J.; Sarkar, N. Identification of two poly(A) polymerases in Bacillus subtilis (1997), Biochem. Mol. Biol. Int., 41, 1045-1050.
[Bralley 2001] Bralley, P.; Jones, G.H. Poly(A) polymerase activity and RNA polyadenylation in Streptomyces coelicolor A3(2) (2001), Mol. Microbiol., 40, 1155-1164.
[Kwak 2004] Kwak, J.E.; Wang, L.; Ballantyne, S.; Kimble, J.; Wickens, M. Mammalian GLD-2 homologs are poly(A) polymerases (2004), Proc. Natl. Acad. Sci. USA, 101, 4407-4412.
[Rouhana 2005] Rouhana, L.; Wang, L.; Buter, N.; Kwak, J.E.; Schiltz, C.A.; Gonzalez, T.; Kelley, A.E.; Landry, C.F.; Wickens, M. Vertebrate GLD2 poly(A) polymerases in the germline and the brain (2005), RNA, 11, 1117-1130.
[Suh 2006] Suh, N.; Jedamzik, B.; Eckmann, C.R.; Wickens, M.; Kimble, J. The GLD-2 poly(A) polymerase activates gld-1 mRNA in the Caenorhabditis elegans germ line (2006), Proc. Natl. Acad. Sci. USA, 103, 15108-15112.
[Rouhana 2007] Rouhana, L.; Wickens, M. Autoregulation of GLD-2 cytoplasmic poly(A) polymerase (2007), RNA, 13, 188-199.
[Bougie 2007] Bougie, I.; Bisaillon, M. Characterization of the RNA binding energetics of the Candida albicans poly(A) polymerase (2007), Yeast, 24, 431-446.
[Benoit 2008] Benoit, P.; Papin, C.; Kwak, J.E.; Wickens, M.; Simonelig, M. PAP- and GLD-2-type poly(A) polymerases are required sequentially in cytoplasmic polyadenylation and oogenesis in Drosophila (2008), Development, 135, 1969-1979.
[Tanaka 2007] Tanaka, S.; Takayanagi, N.; Murasawa, K.; Ishii, C.; Inoue, H. Genetic and molecular analysis of the temperature-sensitive mutant un-17 carrying a mutation in the gene encoding poly(A)-polymerase in Neurospora crassa (2007), Genes Genet. Syst., 82, 447-454.
[Holbein 2008] Holbein, S.; Freimoser, F.M.; Werner, T.P.; Wengi, A.; Dichtl, B. Cordycepin-hypersensitive growth links elevated polyphosphate levels to inhibition of poly(A) polymerase in Saccharomyces cerevisiae (2008), Nucleic Acids Res., 36, 353-363.
[Kwak 2008] Kwak, J.E.; Drier, E.; Barbee, S.A.; Ramaswami, M.; Yin, J.C.; Wickens, M. GLD2 poly(A) polymerase is required for long-term memory (2008), Proc. Natl. Acad. Sci. USA, 105, 14644-14649.
[Becker 2008] Becker, M.N.; Todd, T.M.; Moyer, R.W. An Amsacta moorei entomopoxvirus ortholog of the poly(A) polymerase small subunit exhibits methyltransferase activity and is non-essential for virus growth (2008), Virology, 375, 624-636.
[Sartain 2011] Sartain, C.V.; Cui, J.; Meisel, R.P.; Wolfner, M.F. The poly(A) polymerase GLD2 is required for spermatogenesis in Drosophila melanogaster (2011), Development, 138, 1619-1629.
[Kim 2010] Kim, K.W.; Wilson, T.L.; Kimble, J. GLD-2/RNP-8 cytoplasmic poly(A) polymerase is a broad-spectrum regulator of the oogenesis program (2010), Proc. Natl. Acad. Sci. USA, 107, 17445-17450.
[Keller 2010] Keller, C.; Woolcock, K.; Hess, D.; Buehler, M. Proteomic and functional analysis of the noncanonical poly(A) polymerase Cid14 (2010), RNA, 16, 1124-1129.
[Lapkouski 2015] Lapkouski, M.; Haellberg, B.M. Structure of mitochondrial poly(A) RNA polymerase reveals the structural basis for dimerization, ATP selectivity and the SPAX4 disease phenotype (2015), Nucleic Acids Res., 43, 9065-9075.
[Nakel 2015] Nakel, K.; Bonneau, F.; Eckmann, C.R.; Conti, E. Structural basis for the activation of the C. elegans noncanonical cytoplasmic poly(A)-polymerase GLD-2 by GLD-3 (2015), Proc. Natl. Acad. Sci. USA, 112, 8614-8619.
[Koch 2016] Koch, H.; Raabe, M.; Urlaub, H.; Bindereif, A.; Preusser, C. The polyadenylation complex of Trypanosoma brucei: Characterization of the functional poly(A) polymerase (2016), RNA Biol., 13, 221-231.
[Nakel 2016] Nakel, K.; Bonneau, F.; Basquin, C.; Habermann, B.; Eckmann, C.R.; Conti, E. Structural basis for the antagonistic roles of RNP-8 and GLD-3 in GLD-2 poly(A)-polymerase activity (2016), RNA, 22, 1139-1145.
[Yamashita 2014] Yamashita, S.; Takeshita, D.; Tomita, K. Translocation and rotation of tRNA during template-independent RNA polymerization by tRNA nucleotidyltransferase (2014), Structure, 22, 315-325.
[Hu 2020] Hu, J.L.; Liang, H.; Zhang, H.; Yang, M.Z.; Sun, W.; Zhang, P.; Luo, L.; Feng, J.X.; Bai, H.; Liu, F.; Zhang, T.; Yang, J.Y.; Gao, Q.; Long, Y.; Ma, X.Y.; Chen, Y.; Zhong, Q.; Yu, B.; Liao, S.; Wang, Y.; Zhao, Y.; Zeng, M.S.; Cao, N.; Wang, J.; Chen, W.; Yang, H.T.; Gao, S. FAM46B is a prokaryotic-like cytoplasmic poly(A) polymerase essential in human embryonic stem cells (2020), Nucleic Acids Res., 48, 2733-2748 .